Purine metabolism in Zymomonas mobilis
Subsystem of Zymomonas mobilis ZM4 (BioModels BIOMD0000001088), a genome-scale metabolic model of Zymomonas mobilis. It holds 64 reactions and 46 genes.
The model assigns no subsystems; reactions are grouped by the KEGG pathway of their KEGG reaction, so a group may be only a fragment of its pathway.

- ADP; Adenosine 5'-diphosphate + Phosphoenolpyruvate; Phosphoenolpyruvic acid; PEP + H+;Hydron => ATP; Adenosine 5'-triphosphate + Pyruvate; Pyruvic acid; 2-Oxopropanoate; 2-Oxopropanoic acid; Pyroracemic acid in the cytoplasm. pyruvate kinase (EC 2.7.1.40), encoded by Q5NR78 [ZMO0152].
- H2O;Water [cytoplasm] + ATP; Adenosine 5'-triphosphate [cytoplasm] + 3 H+;Hydron [cytoplasm] <=> ADP; Adenosine 5'-diphosphate [cytoplasm] + Orthophosphate; Phosphate; Phosphoric acid; Orthophosphoric acid [cytoplasm] + 4 external H+;Hydron [extracellular]. F-type H+-transporting ATPase subunit alpha AND beta AND gamma AND delta AND epsilon AND flagellum-specific ATP synthase AND F-type H+-transporting ATPase subunit a AND c  AND B AND B' (EC 3.6.3.14), encoded by Q5NQZ1 [ZMO0239] and Q5NQY9 [ZMO0241] and Q5NQZ0 [ZMO0240] and Q5NQZ2 [ZMO0238] and Q5NQY8 [ZMO0242] and Q5NPU6 [ZMO0637] and Q5NPR9 [ZMO0667] and Q5NPR8 [ZMO0668] and Q5NPR7 [ZMO0669] and Q5NPR5 [ZMO0671].
- ATP; Adenosine 5'-triphosphate + Glycine; Aminoacetic acid; Gly + 5-Phosphoribosylamine; 5-Phospho-beta-D-ribosylamine; 5-Phospho-D-ribosylamine; 5-Phosphoribosyl-1-amine <=> ADP; Adenosine 5'-diphosphate + Orthophosphate; Phosphate; Phosphoric acid; Orthophosphoric acid + H+;Hydron + 5'-Phosphoribosylglycinamide; GAR; N1-(5-Phospho-D-ribosyl)glycinamide; Glycinamide ribonucleotide in the cytoplasm. phosphoribosylamine-glycine ligase (EC 6.3.4.13), encoded by Q9FDL5 [ZMO0299].
- ATP; Adenosine 5'-triphosphate + GMP; Guanosine 5'-phosphate; Guanosine monophosphate; Guanosine 5'-monophosphate; Guanylic acid <=> ADP; Adenosine 5'-diphosphate + GDP; Guanosine 5'-diphosphate; Guanosine diphosphate in the cytoplasm. guanylate kinase (EC 2.7.4.8), encoded by Q5NQE8 [ZMO0433].
- ATP; Adenosine 5'-triphosphate + dGMP; 2'-Deoxyguanosine 5'-monophosphate; 2'-Deoxyguanosine 5'-phosphate; Deoxyguanylic acid; Deoxyguanosine monophosphate <=> ADP; Adenosine 5'-diphosphate + dGDP; 2'-Deoxyguanosine 5'-diphosphate in the cytoplasm. guanylate kinase (EC 2.7.4.8), encoded by Q5NQE8 [ZMO0433].
- ATP; Adenosine 5'-triphosphate + AMP; Adenosine 5'-monophosphate; Adenylic acid; Adenylate; 5'-AMP; 5'-Adenylic acid; 5'-Adenosine monophosphate; Adenosine 5'-phosphate <=> 2 ADP; Adenosine 5'-diphosphate in the cytoplasm. adenylate kinase (EC 2.7.4.3), encoded by Q5NQ43 [ZMO0538].
- ADP; Adenosine 5'-diphosphate + Thioredoxin; Reduced thioredoxin => H2O;Water + dADP; 2'-Deoxyadenosine 5'-diphosphate + Thioredoxin disulfide; Oxidized thioredoxin; Thioredoxin sulfide in the cytoplasm. ribonucleoside-diphosphate reductase alpha AND beta chain (EC 1.17.4.1), encoded by Q5NQD8 [ZMO0443] and Q5NNP7 [ZMO1039].
- H2O;Water + L-Glutamine; L-2-Aminoglutaramic acid + 5-Phospho-alpha-D-ribose 1-diphosphate; 5-Phosphoribosyl diphosphate; 5-Phosphoribosyl 1-pyrophosphate; PRPP => Diphosphate; Diphosphoric acid; Pyrophosphate; Pyrophosphoric acid; PPi + L-Glutamate; L-Glutamic acid; L-Glutaminic acid; Glutamate + 5-Phosphoribosylamine; 5-Phospho-beta-D-ribosylamine; 5-Phospho-D-ribosylamine; 5-Phosphoribosyl-1-amine in the cytoplasm. amidophosphoribosyltransferase (EC 2.4.2.14), encoded by Q5NM79 [ZMO1557].
- H2O;Water + dITP; 2'-Deoxyinosine-5'-triphosphate; 2'-Deoxyinosine 5'-triphosphate <=> Diphosphate; Diphosphoric acid; Pyrophosphate; Pyrophosphoric acid; PPi + H+;Hydron + 2'-Deoxyinosine 5'-phosphate; dIMP in the cytoplasm. nucleoside-triphosphate pyrophosphatase or XTP/dITP diphosphohydrolase (EC 3.6.1.19, 3.6.1.66), encoded by Q5NRL7 [ZMO0013].
- H+;Hydron + D-Ribose 5-phosphate; Ribose 5-phosphate <=> alpha-D-Ribose 1-phosphate; Ribose 1-phosphate; D-Ribose 1-phosphate in the cytoplasm. D-Ribose 1,5-phosphomutase (EC 5.4.2.2), no gene assigned.
- Adenine; 6-Aminopurine + alpha-D-Ribose 1-phosphate; Ribose 1-phosphate; D-Ribose 1-phosphate <=> Orthophosphate; Phosphate; Phosphoric acid; Orthophosphoric acid + H+;Hydron + Adenosine in the cytoplasm. inosine phosphorylase (EC 2.4.2.1), no gene assigned.
- H2O;Water + dGMP; 2'-Deoxyguanosine 5'-monophosphate; 2'-Deoxyguanosine 5'-phosphate; Deoxyguanylic acid; Deoxyguanosine monophosphate <=> Orthophosphate; Phosphate; Phosphoric acid; Orthophosphoric acid + Deoxyguanosine; 2'-Deoxyguanosine in the cytoplasm. 5'-nucleotidase (EC 3.1.3.5), encoded by Q5NNV1 [ZMO0985].
- H2O;Water + dAMP; 2'-Deoxyadenosine 5'-phosphate; 2'-Deoxyadenosine 5'-monophosphate; Deoxyadenylic acid; Deoxyadenosine monophosphate <=> Orthophosphate; Phosphate; Phosphoric acid; Orthophosphoric acid + Deoxyadenosine; 2'-Deoxyadenosine in the cytoplasm. 5'-nucleotidase (EC 3.1.3.5), encoded by Q5NNV1 [ZMO0985].
- Orthophosphate; Phosphate; Phosphoric acid; Orthophosphoric acid + H+;Hydron + Inosine <=> Hypoxanthine; Purine-6-ol + alpha-D-Ribose 1-phosphate; Ribose 1-phosphate; D-Ribose 1-phosphate in the cytoplasm. purine-nucleoside phosphorylase or guanosine phosphorylase (EC 2.4.2.1, 2.4.2.15), no gene assigned.
- Orthophosphate; Phosphate; Phosphoric acid; Orthophosphoric acid + H+;Hydron + Deoxyinosine <=> Hypoxanthine; Purine-6-ol + 2-Deoxy-D-ribose 1-phosphate; 2-Deoxy-alpha-D-ribose 1-phosphate in the cytoplasm. purine-nucleoside phosphorylase or thymidine phosphorylase (EC 2.4.2.1, 2.4.2.4), no gene assigned.
- Orthophosphate; Phosphate; Phosphoric acid; Orthophosphoric acid + H+;Hydron + Deoxyguanosine; 2'-Deoxyguanosine <=> Guanine; 2-Amino-6-hydroxypurine + 2-Deoxy-D-ribose 1-phosphate; 2-Deoxy-alpha-D-ribose 1-phosphate in the cytoplasm. purine-nucleoside phosphorylase or thymidine phosphorylase (EC 2.4.2.1, 2.4.2.4), no gene assigned.
- 5-Phospho-alpha-D-ribose 1-diphosphate; 5-Phosphoribosyl diphosphate; 5-Phosphoribosyl 1-pyrophosphate; PRPP + Guanine; 2-Amino-6-hydroxypurine => Diphosphate; Diphosphoric acid; Pyrophosphate; Pyrophosphoric acid; PPi + GMP; Guanosine 5'-phosphate; Guanosine monophosphate; Guanosine 5'-monophosphate; Guanylic acid in the cytoplasm. xanthine phosphoribosyltransferase (EC 2.4.2.22), encoded by Q5NPT0 [ZMO0656].
- H2O;Water + GMP; Guanosine 5'-phosphate; Guanosine monophosphate; Guanosine 5'-monophosphate; Guanylic acid => Orthophosphate; Phosphate; Phosphoric acid; Orthophosphoric acid + Guanosine in the cytoplasm. 5'-nucleotidase (EC 3.1.3.5), encoded by Q5NNV1 [ZMO0985].
- Orthophosphate; Phosphate; Phosphoric acid; Orthophosphoric acid + H+;Hydron + Guanosine <=> Guanine; 2-Amino-6-hydroxypurine + alpha-D-Ribose 1-phosphate; Ribose 1-phosphate; D-Ribose 1-phosphate in the cytoplasm. purine-nucleoside phosphorylase or guanosine phosphorylase (EC 2.4.2.1, 2.4.2.15), no gene assigned.
- H2O;Water + H+;Hydron + Guanine; 2-Amino-6-hydroxypurine => Ammonia; NH3 + Xanthine in the cytoplasm. guanine deaminase (EC 3.5.4.3), encoded by Q5NNZ7 [ZMO0939].
- ATP; Adenosine 5'-triphosphate + Ammonia; NH3 + Xanthosine 5'-phosphate; Xanthylic acid; XMP; (9-D-Ribosylxanthine)-5'-phosphate => Diphosphate; Diphosphoric acid; Pyrophosphate; Pyrophosphoric acid; PPi + AMP; Adenosine 5'-monophosphate; Adenylic acid; Adenylate; 5'-AMP; 5'-Adenylic acid; 5'-Adenosine monophosphate; Adenosine 5'-phosphate + 2 H+;Hydron + GMP; Guanosine 5'-phosphate; Guanosine monophosphate; Guanosine 5'-monophosphate; Guanylic acid in the cytoplasm. GMP synthase (glutamine-hydrolysing) (EC 6.3.5.2), encoded by Q5NN19 [ZMO1267] or H2VFQ2 [ZMO1855].
- ATP; Adenosine 5'-triphosphate + D-Ribose 5-phosphate; Ribose 5-phosphate <=> AMP; Adenosine 5'-monophosphate; Adenylic acid; Adenylate; 5'-AMP; 5'-Adenylic acid; 5'-Adenosine monophosphate; Adenosine 5'-phosphate + H+;Hydron + 5-Phospho-alpha-D-ribose 1-diphosphate; 5-Phosphoribosyl diphosphate; 5-Phosphoribosyl 1-pyrophosphate; PRPP in the cytoplasm. ribose-phosphate pyrophosphokinase (EC 2.7.6.1), encoded by Q5NMB7 [ZMO1519].
- H2O;Water + AMP; Adenosine 5'-monophosphate; Adenylic acid; Adenylate; 5'-AMP; 5'-Adenylic acid; 5'-Adenosine monophosphate; Adenosine 5'-phosphate => Orthophosphate; Phosphate; Phosphoric acid; Orthophosphoric acid + Adenosine in the cytoplasm. 5'-nucleotidase (EC 3.1.3.5), encoded by Q5NNV1 [ZMO0985].
- Orthophosphate; Phosphate; Phosphoric acid; Orthophosphoric acid + H+;Hydron + Xanthosine <=> Xanthine + alpha-D-Ribose 1-phosphate; Ribose 1-phosphate; D-Ribose 1-phosphate in the cytoplasm. purine-nucleoside phosphorylase (EC 2.4.2.1), no gene assigned.
- 5-Phospho-alpha-D-ribose 1-diphosphate; 5-Phosphoribosyl diphosphate; 5-Phosphoribosyl 1-pyrophosphate; PRPP + Xanthine => Diphosphate; Diphosphoric acid; Pyrophosphate; Pyrophosphoric acid; PPi + Xanthosine 5'-phosphate; Xanthylic acid; XMP; (9-D-Ribosylxanthine)-5'-phosphate in the cytoplasm. xanthine phosphoribosyltransferase (EC 2.4.2.22), encoded by Q5NPT0 [ZMO0656].
- H2O;Water + ATP; Adenosine 5'-triphosphate + L-Glutamine; L-2-Aminoglutaramic acid + Xanthosine 5'-phosphate; Xanthylic acid; XMP; (9-D-Ribosylxanthine)-5'-phosphate => Diphosphate; Diphosphoric acid; Pyrophosphate; Pyrophosphoric acid; PPi + AMP; Adenosine 5'-monophosphate; Adenylic acid; Adenylate; 5'-AMP; 5'-Adenylic acid; 5'-Adenosine monophosphate; Adenosine 5'-phosphate + L-Glutamate; L-Glutamic acid; L-Glutaminic acid; Glutamate + 2 H+;Hydron + GMP; Guanosine 5'-phosphate; Guanosine monophosphate; Guanosine 5'-monophosphate; Guanylic acid in the cytoplasm. GMP synthase (glutamine-hydrolysing) (EC 6.3.5.2), encoded by Q5NN19 [ZMO1267] or H2VFQ2 [ZMO1855].
- ATP; Adenosine 5'-triphosphate + Sulfate; Sulfuric acid + H+;Hydron => Diphosphate; Diphosphoric acid; Pyrophosphate; Pyrophosphoric acid; PPi + Adenylyl sulfate; Adenosine 5'-phosphosulfate; APS; 5'-Adenylyl sulfate in the cytoplasm. sulfate adenylyltransferase subunit 1 AND 2 (EC 2.7.7.4), encoded by Q5NRM6 [ZMO0004] and Q5NRM5 [ZMO0005].
- ATP; Adenosine 5'-triphosphate + Adenylyl sulfate; Adenosine 5'-phosphosulfate; APS; 5'-Adenylyl sulfate => ADP; Adenosine 5'-diphosphate + 3'-Phosphoadenylyl sulfate; 3'-Phosphoadenosine 5'-phosphosulfate; 3'-Phospho-5'-adenylyl sulfate; PAPS + H+;Hydron in the cytoplasm. nylylsulfate kinase (EC 2.7.1.25), encoded by Q5NRM7 [ZMO0003].
- ATP; Adenosine 5'-triphosphate + dAMP; 2'-Deoxyadenosine 5'-phosphate; 2'-Deoxyadenosine 5'-monophosphate; Deoxyadenylic acid; Deoxyadenosine monophosphate <=> ADP; Adenosine 5'-diphosphate + dADP; 2'-Deoxyadenosine 5'-diphosphate in the cytoplasm. adenylate kinase (EC 2.7.4.3), encoded by Q5NQ43 [ZMO0538].
- ATP; Adenosine 5'-triphosphate + GDP; Guanosine 5'-diphosphate; Guanosine diphosphate <=> ADP; Adenosine 5'-diphosphate + GTP; Guanosine 5'-triphosphate in the cytoplasm. nucleoside diphosphokinase (EC 2.7.4.6), no gene assigned.
- ATP; Adenosine 5'-triphosphate + IDP; Inosine 5'-diphosphate; Inosine diphosphate <=> ADP; Adenosine 5'-diphosphate + ITP; Inosine 5'-triphosphate; Inosine triphosphate; Inosine tripolyphosphate in the cytoplasm. nucleoside diphosphokinase (EC 2.7.4.6), no gene assigned.
- ATP; Adenosine 5'-triphosphate + dADP; 2'-Deoxyadenosine 5'-diphosphate <=> ADP; Adenosine 5'-diphosphate + dATP; 2'-Deoxyadenosine 5'-triphosphate; Deoxyadenosine 5'-triphosphate; Deoxyadenosine triphosphate in the cytoplasm. nucleoside diphosphokinase (EC 2.7.4.6), no gene assigned.
- ATP; Adenosine 5'-triphosphate + dGDP; 2'-Deoxyguanosine 5'-diphosphate <=> ADP; Adenosine 5'-diphosphate + dGTP; 2'-Deoxyguanosine 5'-triphosphate; Deoxyguanosine 5'-triphosphate; Deoxyguanosine triphosphate in the cytoplasm. nucleoside diphosphokinase (EC 2.7.4.6), no gene assigned.
- ATP; Adenosine 5'-triphosphate + H+;Hydron + dIDP; 2'-Deoxyinosine-5'-diphosphate; 2'-Deoxyinosine 5'-diphosphate <=> ADP; Adenosine 5'-diphosphate + dITP; 2'-Deoxyinosine-5'-triphosphate; 2'-Deoxyinosine 5'-triphosphate in the cytoplasm. nucleoside diphosphokinase (EC 2.7.4.6), no gene assigned.
- Pyruvate; Pyruvic acid; 2-Oxopropanoate; 2-Oxopropanoic acid; Pyroracemic acid + dATP; 2'-Deoxyadenosine 5'-triphosphate; Deoxyadenosine 5'-triphosphate; Deoxyadenosine triphosphate <=> Phosphoenolpyruvate; Phosphoenolpyruvic acid; PEP + H+;Hydron + dADP; 2'-Deoxyadenosine 5'-diphosphate in the cytoplasm. pyruvate kinase (EC 2.7.1.40), encoded by Q5NR78 [ZMO0152].
- Pyruvate; Pyruvic acid; 2-Oxopropanoate; 2-Oxopropanoic acid; Pyroracemic acid + GTP; Guanosine 5'-triphosphate <=> GDP; Guanosine 5'-diphosphate; Guanosine diphosphate + Phosphoenolpyruvate; Phosphoenolpyruvic acid; PEP + H+;Hydron in the cytoplasm. pyruvate kinase (EC 2.7.1.40), encoded by Q5NR78 [ZMO0152].
- GDP; Guanosine 5'-diphosphate; Guanosine diphosphate + Thioredoxin; Reduced thioredoxin => H2O;Water + Thioredoxin disulfide; Oxidized thioredoxin; Thioredoxin sulfide + dGDP; 2'-Deoxyguanosine 5'-diphosphate in the cytoplasm. ribonucleoside-diphosphate reductase alpha and beta chain (EC 1.17.4.1), encoded by Q5NNP7 [ZMO1039] and Q5NQD8 [ZMO0443].
- H2O;Water + ATP; Adenosine 5'-triphosphate + L-Glutamine; L-2-Aminoglutaramic acid + 5'-Phosphoribosyl-N-formylglycinamide; N-Formyl-GAR; N-Formylglycinamide ribonucleotide; N2-Formyl-N1-(5-phospho-D-ribosyl)glycinamide => ADP; Adenosine 5'-diphosphate + Orthophosphate; Phosphate; Phosphoric acid; Orthophosphoric acid + L-Glutamate; L-Glutamic acid; L-Glutaminic acid; Glutamate + H+;Hydron + 2-(Formamido)-N1-(5'-phosphoribosyl)acetamidine; 1-(5'-Phosphoribosyl)-N-formylglycinamidine; 5'-Phosphoribosyl-N-formylglycinamidine; 5'-Phosphoribosylformylglycinamidine; 2-(Formamido)-N1-(5-phospho-D-ribosyl)acetamidine in the cytoplasm. phosphoribosylformylglycinamidine synthase II AND phosphoribosylformylglycinamidine synthase, purS AND phosphoribosylformylglycinamidine synthase I (EC 6.3.5.3), encoded by Q9REQ6 [ZMO0820] and Q5NMA5 [ZMO1531] and Q5NMA4 [ZMO1532].
- Orthophosphate; Phosphate; Phosphoric acid; Orthophosphoric acid + H+;Hydron + Deoxyadenosine; 2'-Deoxyadenosine <=> Adenine; 6-Aminopurine + 2-Deoxy-D-ribose 1-phosphate; 2-Deoxy-alpha-D-ribose 1-phosphate in the cytoplasm. purine-nucleoside phosphorylase (EC 2.4.2.1), no gene assigned.
- 5-Phospho-alpha-D-ribose 1-diphosphate; 5-Phosphoribosyl diphosphate; 5-Phosphoribosyl 1-pyrophosphate; PRPP + Adenine; 6-Aminopurine => Diphosphate; Diphosphoric acid; Pyrophosphate; Pyrophosphoric acid; PPi + AMP; Adenosine 5'-monophosphate; Adenylic acid; Adenylate; 5'-AMP; 5'-Adenylic acid; 5'-Adenosine monophosphate; Adenosine 5'-phosphate in the cytoplasm. AMP pyrophosphorylase (EC 2.4.2.7), no gene assigned.
- H2O;Water + H+;Hydron + Adenine; 6-Aminopurine => Ammonia; NH3 + Hypoxanthine; Purine-6-ol in the cytoplasm. adenine deaminase (EC 3.5.4.2), encoded by Q5NNW5 [ZMO0971].
- H2O;Water + H+;Hydron + Adenosine => Ammonia; NH3 + Inosine in the cytoplasm. adenosine deaminase (EC 3.5.4.4), encoded by Q5NPT1 [ZMO0655] or Q5NNW5 [ZMO0971].
- H2O;Water + H+;Hydron + Deoxyadenosine; 2'-Deoxyadenosine => Ammonia; NH3 + Deoxyinosine in the cytoplasm. adenosine deaminase (EC 3.5.4.4), encoded by Q5NPT1 [ZMO0655] or Q5NNW5 [ZMO0971].
- Phosphoenolpyruvate; Phosphoenolpyruvic acid; PEP + H+;Hydron + dGDP; 2'-Deoxyguanosine 5'-diphosphate => Pyruvate; Pyruvic acid; 2-Oxopropanoate; 2-Oxopropanoic acid; Pyroracemic acid + dGTP; 2'-Deoxyguanosine 5'-triphosphate; Deoxyguanosine 5'-triphosphate; Deoxyguanosine triphosphate in the cytoplasm. pyruvate kinase (EC 2.7.1.40), encoded by Q5NR78 [ZMO0152].
- ATP; Adenosine 5'-triphosphate + 2-(Formamido)-N1-(5'-phosphoribosyl)acetamidine; 1-(5'-Phosphoribosyl)-N-formylglycinamidine; 5'-Phosphoribosyl-N-formylglycinamidine; 5'-Phosphoribosylformylglycinamidine; 2-(Formamido)-N1-(5-phospho-D-ribosyl)acetamidine => ADP; Adenosine 5'-diphosphate + Orthophosphate; Phosphate; Phosphoric acid; Orthophosphoric acid + 2 H+;Hydron + Aminoimidazole ribotide; AIR; 1-(5'-Phosphoribosyl)-5-aminoimidazole; 5'-Phosphoribosyl-5-aminoimidazole; 1-(5-Phospho-D-ribosyl)-5-aminoimidazole; 5-Amino-1-(5-phospho-D-ribosyl)imidazole in the cytoplasm. phosphoribosylformylglycinamidine cyclo-ligase (EC 6.3.3.1), encoded by Q5NPM7 [ZMO0709].
- ATP; Adenosine 5'-triphosphate + HCO3-; Bicarbonate; Hydrogen carbonate; Acid carbonate + Aminoimidazole ribotide; AIR; 1-(5'-Phosphoribosyl)-5-aminoimidazole; 5'-Phosphoribosyl-5-aminoimidazole; 1-(5-Phospho-D-ribosyl)-5-aminoimidazole; 5-Amino-1-(5-phospho-D-ribosyl)imidazole => ADP; Adenosine 5'-diphosphate + Orthophosphate; Phosphate; Phosphoric acid; Orthophosphoric acid + H+;Hydron + 5-Carboxyamino-1-(5-phospho-D-ribosyl)imidazole in the cytoplasm. 5-(carboxyamino)imidazole ribonucleotide synthase (EC 6.3.4.18), encoded by Q5NML5 [ZMO1421].
- 5-Carboxyamino-1-(5-phospho-D-ribosyl)imidazole <=> 1-(5-Phospho-D-ribosyl)-5-amino-4-imidazolecarboxylate; 1-(5'-Phosphoribosyl)-5-amino-4-imidazolecarboxylate; 1-(5'-Phosphoribosyl)-5-amino-4-carboxyimidazole; 5'-Phosphoribosyl-5-amino-4-imidazolecarboxylate; 1-(5'-Phosphoribosyl)-4-carboxy-5-aminoimidazole; 5'-Phosphoribosyl-4-carboxy-5-aminoimidazole; 5-Amino-1-(5-phospho-D-ribosyl)imidazole-4-carboxylate in the cytoplasm. 5-(carboxyamino)imidazole ribonucleotide mutase (EC 5.4.99.18), encoded by Q5NML6 [ZMO1420].
- ATP; Adenosine 5'-triphosphate + L-Aspartate; L-Aspartic acid; 2-Aminosuccinic acid; L-Asp + 1-(5-Phospho-D-ribosyl)-5-amino-4-imidazolecarboxylate; 1-(5'-Phosphoribosyl)-5-amino-4-imidazolecarboxylate; 1-(5'-Phosphoribosyl)-5-amino-4-carboxyimidazole; 5'-Phosphoribosyl-5-amino-4-imidazolecarboxylate; 1-(5'-Phosphoribosyl)-4-carboxy-5-aminoimidazole; 5'-Phosphoribosyl-4-carboxy-5-aminoimidazole; 5-Amino-1-(5-phospho-D-ribosyl)imidazole-4-carboxylate => ADP; Adenosine 5'-diphosphate + Orthophosphate; Phosphate; Phosphoric acid; Orthophosphoric acid + H+;Hydron + 1-(5'-Phosphoribosyl)-5-amino-4-(N-succinocarboxamide)-imidazole; 1-(5'-Phosphoribosyl)-4-(N-succinocarboxamide)-5-aminoimidazole; 5'-Phosphoribosyl-4-(N-succinocarboxamide)-5-aminoimidazole; (S)-2-[5-Amino-1-(5-phospho-D-ribosyl)imidazole-4-carboxamido]succinate; SAICAR in the cytoplasm. phosphoribosylaminoimidazole succinocarboxamide synthase (EC 6.3.2.6), encoded by Q5NNN4 [ZMO1052].
- 1-(5'-Phosphoribosyl)-5-amino-4-(N-succinocarboxamide)-imidazole; 1-(5'-Phosphoribosyl)-4-(N-succinocarboxamide)-5-aminoimidazole; 5'-Phosphoribosyl-4-(N-succinocarboxamide)-5-aminoimidazole; (S)-2-[5-Amino-1-(5-phospho-D-ribosyl)imidazole-4-carboxamido]succinate; SAICAR <=> Fumarate; Fumaric acid; trans-Butenedioic acid + 1-(5'-Phosphoribosyl)-5-amino-4-imidazolecarboxamide; 5'-Phosphoribosyl-5-amino-4-imidazolecarboxamide; 5'-Phospho-ribosyl-5-amino-4-imidazole carboxamide; AICAR; 5-Aminoimidazole-4-carboxamide ribotide; 5-Phosphoribosyl-4-carbamoyl-5-aminoimidazole; 5-Amino-1-(5-phospho-D-ribosyl)imidazole-4-carboxamide in the cytoplasm. adenylosuccinate lyase (EC 4.3.2.2), encoded by Q5NPS4 [ZMO0662].
- 10-Formyltetrahydrofolate; 10-Formyl-THF + 1-(5'-Phosphoribosyl)-5-amino-4-imidazolecarboxamide; 5'-Phosphoribosyl-5-amino-4-imidazolecarboxamide; 5'-Phospho-ribosyl-5-amino-4-imidazole carboxamide; AICAR; 5-Aminoimidazole-4-carboxamide ribotide; 5-Phosphoribosyl-4-carbamoyl-5-aminoimidazole; 5-Amino-1-(5-phospho-D-ribosyl)imidazole-4-carboxamide <=> Tetrahydrofolate; 5,6,7,8-Tetrahydrofolate; Tetrahydrofolic acid; THF; (6S)-Tetrahydrofolate; (6S)-Tetrahydrofolic acid; (6S)-THFA + 1-(5'-Phosphoribosyl)-5-formamido-4-imidazolecarboxamide; 5'-Phosphoribosyl-5-formamido-4-imidazolecarboxamide; 5-Formamido-1-(5-phosphoribosyl)imidazole-4-carboxamide; 5-Formamido-1-(5-phospho-D-ribosyl)imidazole-4-carboxamide; FAICAR in the cytoplasm. phosphoribosylaminoimidazoleca rboxamide formyltransferase (EC 2.1.2.3), encoded by Q5NRK3 [ZMO0027].
- 1-(5'-Phosphoribosyl)-5-formamido-4-imidazolecarboxamide; 5'-Phosphoribosyl-5-formamido-4-imidazolecarboxamide; 5-Formamido-1-(5-phosphoribosyl)imidazole-4-carboxamide; 5-Formamido-1-(5-phospho-D-ribosyl)imidazole-4-carboxamide; FAICAR <=> H2O;Water + IMP; Inosinic acid; Inosine monophosphate; Inosine 5'-monophosphate; Inosine 5'-phosphate; 5'-Inosinate; 5'-Inosinic acid; 5'-Inosine monophosphate; 5'-IMP in the cytoplasm. phosphoribosylaminoimidazoleca rboxamide formyltransferase or IMP cyclohydrolase (EC 2.1.2.3, 3.5.4.10), encoded by Q5NRK3 [ZMO0027].
- H2O;Water + Xanthosine 5'-phosphate; Xanthylic acid; XMP; (9-D-Ribosylxanthine)-5'-phosphate => Orthophosphate; Phosphate; Phosphoric acid; Orthophosphoric acid + Xanthosine in the cytoplasm. 5'-nucleotidase (EC 3.1.3.5), encoded by Q5NNV1 [ZMO0985].
- H2O;Water + NAD+; NAD; Nicotinamide adenine dinucleotide; DPN; Diphosphopyridine nucleotide; Nadide; beta-NAD+ + IMP; Inosinic acid; Inosine monophosphate; Inosine 5'-monophosphate; Inosine 5'-phosphate; 5'-Inosinate; 5'-Inosinic acid; 5'-Inosine monophosphate; 5'-IMP => NADH; DPNH; Reduced nicotinamide adenine dinucleotide + H+;Hydron + Xanthosine 5'-phosphate; Xanthylic acid; XMP; (9-D-Ribosylxanthine)-5'-phosphate in the cytoplasm. IMP dehydrogenase (EC 1.1.1.205), encoded by Q5NMW5 [ZMO1321].
- H2O;Water + IMP; Inosinic acid; Inosine monophosphate; Inosine 5'-monophosphate; Inosine 5'-phosphate; 5'-Inosinate; 5'-Inosinic acid; 5'-Inosine monophosphate; 5'-IMP => Orthophosphate; Phosphate; Phosphoric acid; Orthophosphoric acid + Inosine in the cytoplasm. 5'-nucleotidase (EC 3.1.3.5), encoded by Q5NNV1 [ZMO0985].
- H2O;Water + ADP-ribose; ADP-D-ribose; Adenosine diphosphate ribose => AMP; Adenosine 5'-monophosphate; Adenylic acid; Adenylate; 5'-AMP; 5'-Adenylic acid; 5'-Adenosine monophosphate; Adenosine 5'-phosphate + 2 H+;Hydron + D-Ribose 5-phosphate; Ribose 5-phosphate in the cytoplasm. ADP-ribose pyrophosphatase (EC 3.6.1.13), encoded by Q5NNP5 [ZMO1041].
- H2O;Water + ITP; Inosine 5'-triphosphate; Inosine triphosphate; Inosine tripolyphosphate => Diphosphate; Diphosphoric acid; Pyrophosphate; Pyrophosphoric acid; PPi + H+;Hydron + IMP; Inosinic acid; Inosine monophosphate; Inosine 5'-monophosphate; Inosine 5'-phosphate; 5'-Inosinate; 5'-Inosinic acid; 5'-Inosine monophosphate; 5'-IMP in the cytoplasm. nucleoside-triphosphate pyrophosphatase or ATP diphosphatase (EC 3.6.1.19, 3.6.1.8), encoded by Q5NNJ1 [ZMO1095].
- GTP; Guanosine 5'-triphosphate + L-Aspartate; L-Aspartic acid; 2-Aminosuccinic acid; L-Asp + IMP; Inosinic acid; Inosine monophosphate; Inosine 5'-monophosphate; Inosine 5'-phosphate; 5'-Inosinate; 5'-Inosinic acid; 5'-Inosine monophosphate; 5'-IMP => Orthophosphate; Phosphate; Phosphoric acid; Orthophosphoric acid + GDP; Guanosine 5'-diphosphate; Guanosine diphosphate + 2 H+;Hydron + N6-(1,2-Dicarboxyethyl)-AMP; N6-(1,2-Dicarboxyethyl)AMP; Adenylosuccinate; Adenylosuccinic acid in the cytoplasm. adenylosuccinate synthase (EC 6.3.4.4), encoded by Q5NLU9 [ZMO1687].
- N6-(1,2-Dicarboxyethyl)-AMP; N6-(1,2-Dicarboxyethyl)AMP; Adenylosuccinate; Adenylosuccinic acid => AMP; Adenosine 5'-monophosphate; Adenylic acid; Adenylate; 5'-AMP; 5'-Adenylic acid; 5'-Adenosine monophosphate; Adenosine 5'-phosphate + Fumarate; Fumaric acid; trans-Butenedioic acid in the cytoplasm. adenylosuccinate lyase (EC 4.3.2.2), encoded by Q5NPS4 [ZMO0662].
- H2O;Water + Guanosine 3',5'-bis(diphosphate); Guanosine 3'-diphosphate 5'-diphosphate; Guanosine 5'-diphosphate,3'-diphosphate => Diphosphate; Diphosphoric acid; Pyrophosphate; Pyrophosphoric acid; PPi + GDP; Guanosine 5'-diphosphate; Guanosine diphosphate in the cytoplasm. Guanosine 3',5'-bis(diphosphate) 3'-pyrophosphohydrolase (EC 3.1.7.2), encoded by Q5NRE4 [ZMO0086].
- H2O;Water + Guanosine 3'-diphosphate 5'-triphosphate; Guanosine 5'-triphosphate,3'-diphosphate => Orthophosphate; Phosphate; Phosphoric acid; Orthophosphoric acid + H+;Hydron + Guanosine 3',5'-bis(diphosphate); Guanosine 3'-diphosphate 5'-diphosphate; Guanosine 5'-diphosphate,3'-diphosphate in the cytoplasm. exopolyphosphatase or guanosine-5'-triphosphate,3'-diphosphate pyrophosphatase (EC 3.6.1.11, 3.6.1.40), encoded by Q5NQH7 [ZMO0403] or Q5NPM3 [ZMO0713].
- H2O;Water + XTP; Xanthosine 5'-triphosphate => Diphosphate; Diphosphoric acid; Pyrophosphate; Pyrophosphoric acid; PPi + H+;Hydron + Xanthosine 5'-phosphate; Xanthylic acid; XMP; (9-D-Ribosylxanthine)-5'-phosphate in the cytoplasm. nucleoside-triphosphate pyrophosphatase or XTP/dITP diphosphohydrolase (EC 3.6.1.19, 3.6.1.66), encoded by Q5NNJ1 [ZMO1095] or Q5NRL7 [ZMO0013].
- ATP; Adenosine 5'-triphosphate + GTP; Guanosine 5'-triphosphate => AMP; Adenosine 5'-monophosphate; Adenylic acid; Adenylate; 5'-AMP; 5'-Adenylic acid; 5'-Adenosine monophosphate; Adenosine 5'-phosphate + H+;Hydron + Guanosine 3'-diphosphate 5'-triphosphate; Guanosine 5'-triphosphate,3'-diphosphate in the cytoplasm. GTP diphosphokinase (EC 2.7.6.5), encoded by Q5NRE4 [ZMO0086].
- ATP; Adenosine 5'-triphosphate + Adenosine => ADP; Adenosine 5'-diphosphate + AMP; Adenosine 5'-monophosphate; Adenylic acid; Adenylate; 5'-AMP; 5'-Adenylic acid; 5'-Adenosine monophosphate; Adenosine 5'-phosphate + H+;Hydron in the cytoplasm. adenosine kinase (EC 2.7.1.20), no gene assigned.
- 10-Formyltetrahydrofolate; 10-Formyl-THF + 5'-Phosphoribosylglycinamide; GAR; N1-(5-Phospho-D-ribosyl)glycinamide; Glycinamide ribonucleotide => H+;Hydron + Tetrahydrofolate; 5,6,7,8-Tetrahydrofolate; Tetrahydrofolic acid; THF; (6S)-Tetrahydrofolate; (6S)-Tetrahydrofolic acid; (6S)-THFA + 5'-Phosphoribosyl-N-formylglycinamide; N-Formyl-GAR; N-Formylglycinamide ribonucleotide; N2-Formyl-N1-(5-phospho-D-ribosyl)glycinamide in the cytoplasm. phosphoribosylglycinamide formyltransferase 1 (EC 2.1.2.2), encoded by Q5NPM8 [ZMO0708].